Pathway: L-arginine biosynthesis
Organism: Synechococcus sp. (strain CC9605)

Class: Amino-acid biosynthesis

Sub-pathway: L-arginine from L-ornithine and carbamoyl phosphate
Step 2 of 3: Argininosuccinate synthase, gene argG (Syncc9605_2679), UniProt Q3AG78, EC 6.3.4.5
  L-citrulline + L-aspartate + ATP = 2-(N(omega)-L-arginino)succinate + AMP + diphosphate + H(+) [RHEA:10932]
  Location: Cytoplasm
  Evidence for the pathway: by sequence model
Step 3 of 3: Argininosuccinate lyase, gene argH (Syncc9605_0013), UniProt Q3ANN7, EC 4.3.2.1
  2-(N(omega)-L-arginino)succinate = fumarate + L-arginine [RHEA:24020]
  Location: Cytoplasm
  Evidence for the pathway: by sequence model

Sub-pathway: N(2)-acetyl-L-ornithine from L-glutamate
Step 2 of 4: Acetylglutamate kinase, gene argB (Syncc9605_0684), UniProt Q3ALS4, EC 2.7.2.8
  N-acetyl-L-glutamate + ATP = N-acetyl-L-glutamyl 5-phosphate + ADP [RHEA:14629]
  Location: Cytoplasm
  Evidence for the pathway: by sequence model
Step 3 of 4: N-acetyl-gamma-glutamyl-phosphate reductase, gene argC (Syncc9605_1389), UniProt Q3AJT9, EC 1.2.1.38
  N-acetyl-L-glutamate 5-semialdehyde + phosphate + NADP(+) = N-acetyl-L-glutamyl 5-phosphate + NADPH + H(+) [RHEA:21588]
  Location: Cytoplasm
  Function: Catalyzes the NADPH-dependent reduction of N-acetyl-5-glutamyl phosphate to yield N-acetyl-L-glutamate 5-semialdehyde.
  Evidence for the pathway: by sequence model
